Pathway figure: Construction of a Chimeric Biosynthetic Pathway for the de novo Biosynthesis of Rosmarinic Acid in Escherichia coli
Paper: Construction of a Chimeric Biosynthetic Pathway for the de novo Biosynthesis of Rosmarinic Acid in Escherichia coli. Sarah E. Bloch, et al. Chembiochem. ;15(16):2393-2401. PMC4264569, Scheme 1
Candidate Homo sapiens genes, from OCR of the figure and alias matching: HRAS, MFAP1, NRAS, KRAS

Caption: The D-hydroxyisocaproate dehydrogenase HdhA from L. delbrueckii subsp. bulgaricus catalyzes the conversion of endogenous 4-HPP 1 to 4-HPL 2, which is subsequently meta-hydroxylated by hydroxylase complex HpaBC cloned from E. coli to yield 3,4-DHPL 3, the intended acceptor substrate for rosmarinic acid synthase (RAS). Donor substrate biosynthesis is achieved through the conversion of L-tyrosine 4 to p-coumaric acid by a tyrosine ammonia lyase from R. sphaeroides (RsTAL) and hydroxylation of p-coumaric acid 5 to caffeic acid 6 by HpaBC. A 4-coumaroyl-CoA ligase from Arabidopsis thaliana (At4CL2) generates the CoA-ester of the donor substrate, allowing ester formation catalyzed by RAS. Both 3,4-DHPL 3 and 4-HPL 2 may be accepted by RAS to form both RA 7 and IA 8, respectively.
